BAP1: pathway-derived functional interactions
Reactome functional interaction network. Organism: Homo sapiens.

- BAP1 inhibits (-) [inhibition, same complex, shared input] BRCA1.
- BAP1 inhibits (-) [inhibition] RPS27A, UBA52, UBB, UBC.
- BAP1 is functionally linked, without direction, to [same complex, same reaction, shared input] BARD1.
- BAP1 is functionally linked, without direction, to [same complex, shared input] ASXL1, ASXL2, FOXK1, FOXK2, HCFC1, OGT, YY1.
- BAP1 is functionally linked, without direction, to [same complex] KDM1B, MBD5, MBD6.